NisP, Protease (MITE MITE0000235; uniprot D9IXC0, genpept ADJ56357.1)

Organism: Lactococcus lactis subsp. lactis
Cluster: nisin A (MIBiG BGC0000535)
Subtilisin-like serine protease.

Reaction 1: hydrolysis. Cleavage of nisin precursor peptide (prepeptide) by recognizing the GASPR cleavage site. Presence of lantionine-rings is essential for cleavage in vivo, but not strictly necessary in vitro.
  C=C(NC(=O)C(NC(=O)C(Cc1c[nH]cn1)NC(=O)C(NC(=O)C(CO)NC(=O)C1CSC(C)C2NC(=O)C(C)NC(=O)C(NC(=O)C(CCCCN)NC(=O)C(CCSC)NC(=O)C(CC(N)=O)NC(=O)C3CSC(C)C(NC(=O)C(CCCCN)NC(=O)C4CSC(C)C(NC(=O)C5CSCC(NC(=O)/C(=C/C)NC(=O)C(NC(=O)C(CCCNC(=N)N)NC(=O)C6CCCN6C(=O)C(CO)NC(=O)C(C)NC(=O)CNC(=O)C(CO)NC(=O)C(CC(=O)O)NC(=O)C(CCCCN)NC(=O)C(CCCCN)NC(=O)C(CO)NC(=O)C(NC(=O)C(CO)NC(=O)C(NC(=O)C(CC(C)C)NC(=O)C(CC(=O)O)NC(=O)C(CC(C)C)NC(=O)C(CC(N)=O)NC(=O)C(Cc6ccccc6)NC(=O)C(CC(=O)O)NC(=O)C(CCCCN)NC(=O)C(NC(=O)C(CO)NC(=O)C(N)CCSC)C(C)O)C(C)C)C(C)C)C(C)CC)C(=O)NC(C(C)CC)C(=O)NC(=C)C(=O)NC(CC(C)C)C(=O)N5)C(=O)N5CCCC5C(=O)NCC(=O)N4)C(=O)NCC(=O)NC(C)C(=O)NC(CC(C)C)C(=O)NC(CCSC)C(=O)NCC(=O)N3)C(C)SCC(NC2=O)C(=O)NC(Cc2c[nH]cn2)C(=O)N1)C(C)CC)C(C)C)C(=O)NC(CCCCN)C(=O)O => C=C(NC(=O)C(NC(=O)C(Cc1c[nH]cn1)NC(=O)C(NC(=O)C(CO)NC(=O)C1CSC(C)C2NC(=O)C(C)NC(=O)C(NC(=O)C(CCCCN)NC(=O)C(CCSC)NC(=O)C(CC(N)=O)NC(=O)C3CSC(C)C(NC(=O)C(CCCCN)NC(=O)C4CSC(C)C(NC(=O)C5CSCC(NC(=O)C(=CC)NC(=O)C(N)C(C)CC)C(=O)NC(C(C)CC)C(=O)NC(=C)C(=O)NC(CC(C)C)C(=O)N5)C(=O)N5CCCC5C(=O)NCC(=O)N4)C(=O)NCC(=O)NC(C)C(=O)NC(CC(C)C)C(=O)NC(CCSC)C(=O)NCC(=O)N3)C(C)SCC(NC2=O)C(=O)NC(Cc2c[nH]cn2)C(=O)N1)C(C)CC)C(C)C)C(=O)NC(CCCCN)C(=O)O (Cleavage of nisin A precursor peptide, resulting in mature and bioactive nisin A.)
  reaction SMARTS: [#6:1]-[#6:2]-[#6:3](-[#6:5]1-[#6:200](-[#7:202]-[#6:203](-[#6:206](-[#7:208]-[#6:209](-[#6:214](-[#7:216]-[#6:217](-[#6:220](-[#7:222]-[#6:223]2-[#6:407](-[#16:240]-[#6:239]-[#6:238](-[#6:241](-[#7:243]-[#6:244](-[#6:250](-[#7:252]-[#6:253]3-[#6:404](-[#16:288]-[#6:287]-[#6:286](-[#6:289](-[#7:291]-[#6:292](-[#6:297](-[#7:299]-[#6:300](-[#6:305](-[#7:307]-[#6:308](-[#6:314](-[#7:316]-[#6:317]4-[#6:401](-[#16:332]-[#6:331]-[#6:330]5-[#6:333](-[#7:335]-[#6:336](-[#6:343](-[#7:345]-[#6:346](-[#6:349](-[#7:351]-[#6:352](-[#6:355](-[#7:357]-[#6:358](-[#6:394](-[#6:396]-[#6:397])-[#6:395])-[#6:359](-[#7:361]-[#6:362](-[#6:369](-[#7:371]-[#6:372](-[#6:391](-[#6:393])-[#6:392])-[#6:373](-[#7:375]-[#6:376](-[#6:379](-[#7:381]-[#6:382](-[#6:388](-[#8:390])=[#8:389])-[#6:383]-[#6:384]-[#6:385]-[#6:386]-[#7:387])=[#8:380])=[#6:377])=[#8:374])=[#8:370])-[#6:363]-[#6:364]6:[#7:368]:[#6:367]:[#7:366]:[#6:365]:6)=[#8:360])=[#8:356])-[#6:353]-[#8:354])=[#8:350])-[#6:347]-[#16:348]-[#6:398](-[#6:399])-[#6:326](-[#6:327](-[#7:329]-5)=[#8:328])-[#7:325]-[#6:323](=[#8:324])-[#6:321](-[#6:322])-[#7:320]-[#6:318]-4=[#8:319])=[#8:344])-[#6:337]-[#6:338]4:[#7:342]:[#6:341]:[#7:340]:[#6:339]:4)=[#8:334])-[#6:402])=[#8:315])-[#6:309]-[#6:310]-[#6:311]-[#6:312]-[#7:313])=[#8:306])-[#6:301]-[#6:302]-[#16:303]-[#6:304])=[#8:298])-[#6:293]-[#6:294](=[#8:296])-[#7:295])=[#8:290])-[#7:285]-[#6:283](=[#8:284])-[#6:282]-[#7:281]-[#6:279](=[#8:280])-[#6:274](-[#6:275]-[#6:276]-[#16:277]-[#6:278])-[#7:273]-[#6:271](=[#8:272])-[#6:266](-[#6:267]-[#6:268](-[#6:269])-[#6:270])-[#7:265]-[#6:263](=[#8:264])-[#6:261](-[#6:262])-[#7:260]-[#6:258](=[#8:259])-[#6:257]-[#7:256]-[#6:254]-3=[#8:255])-[#6:405])=[#8:251])-[#6:245]-[#6:246]-[#6:247]-[#6:248]-[#7:249])=[#8:242])-[#7:237]-[#6:235](=[#8:236])-[#6:234]-[#7:233]-[#6:231](=[#8:232])-[#6:230]3-[#7:226](-[#6:227]-[#6:228]-[#6:229]-3)-[#6:224]-2=[#8:225])-[#6:408])=[#8:221])-[#6:218]-[#16:219]-[#6:10]-[#6:9](-[#7:12]-[#6:13](-[#6:15](=[#6:197]-[#6:198])-[#7:16]-[#6:17](-[#6:19](-[#6:193](-[#6:195]-[#6:196])-[#6:194])-[#7:20]-[#6:21](-[#6:23](-[#7:31]-[#6:32](-[#6:34]2-[#7:38](-[#6:39](-[#6:41](-[#7:44]-[#6:45](-[#6:47](-[#7:49]-[#6:50](-[#6:52]-[#7:53]-[#6:54](-[#6:56](-[#7:59]-[#6:60](-[#6:62](-[#7:67]-[#6:68](-[#6:70](-[#7:76]-[#6:77](-[#6:79](-[#7:85]-[#6:86](-[#6:88](-[#7:91]-[#6:92](-[#6:94](-[#6:190](-[#6:192])-[#6:191])-[#7:95]-[#6:96](-[#6:98](-[#7:101]-[#6:102](-[#6:104](-[#6:187](-[#6:188])-[#6:189])-[#7:105]-[#6:106](-[#6:108](-[#7:113]-[#6:114](-[#6:116](-[#7:121]-[#6:122](-[#6:124](-[#7:129]-[#6:130](-[#6:132](-[#7:137]-[#6:138](-[#6:140](-[#7:148]-[#6:149](-[#6:151](-[#7:156]-[#6:157](-[#6:159](-[#7:165]-[#6:166](-[#6:168](-[#6:184](-[#8:186])-[#6:185])-[#7:169]-[#6:170](-[#6:172](-[#7:175]-[#6:176](-[#6:178](-[#6:180]-[#6:181]-[#16:182]-[#6:183])-[#7:179])=[#8:177])-[#6:173]-[#8:174])=[#8:171])=[#8:167])-[#6:160]-[#6:161]-[#6:162]-[#6:163]-[#7:164])=[#8:158])-[#6:152]-[#6:153](-[#8:155])=[#8:154])=[#8:150])-[#6:141]-[#6:142]3:[#6:147]:[#6:146]:[#6:145]:[#6:144]:[#6:143]:3)=[#8:139])-[#6:133]-[#6:134](=[#8:136])-[#7:135])=[#8:131])-[#6:125]-[#6:126](-[#6:127])-[#6:128])=[#8:123])-[#6:117]-[#6:118](-[#8:120])=[#8:119])=[#8:115])-[#6:109]-[#6:110](-[#6:112])-[#6:111])=[#8:107])=[#8:103])-[#6:99]-[#8:100])=[#8:97])=[#8:93])-[#6:89]-[#8:90])=[#8:87])-[#6:80]-[#6:81]-[#6:82]-[#6:83]-[#7:84])=[#8:78])-[#6:71]-[#6:72]-[#6:73]-[#6:74]-[#7:75])=[#8:69])-[#6:63]-[#6:64](-[#8:66])=[#8:65])=[#8:61])-[#6:57]-[#8:58])=[#8:55])=[#8:51])-[#6:48])=[#8:46])-[#6:42]-[#8:43])=[#8:40])-[#6:37]-[#6:36]-[#6:35]-2)=[#8:33])-[#6:24]-[#6:25]-[#6:26]-[#7:27]-[#6:28](-[#7:30])=[#7:29])=[#8:22])=[#8:18])=[#8:14])-[#6:7](=[#8:8])-[#7:6]-1)=[#8:215])-[#6:210]-[#6:211](-[#6:213])-[#6:212])=[#8:207])=[#6:204])=[#8:201])-[#6:4]>>[#6:1]-[#6:2]-[#6:3](-[#6:5]1-[#6:200](-[#7:202]-[#6:203](-[#6:206](-[#7:208]-[#6:209](-[#6:214](-[#7:216]-[#6:217](-[#6:220](-[#7:222]-[#6:223]2-[#6:407](-[#16:240]-[#6:239]-[#6:238](-[#6:241](-[#7:243]-[#6:244](-[#6:250](-[#7:252]-[#6:253]3-[#6:404](-[#16:288]-[#6:287]-[#6:286](-[#6:289](-[#7:291]-[#6:292](-[#6:297](-[#7:299]-[#6:300](-[#6:305](-[#7:307]-[#6:308](-[#6:314](-[#7:316]-[#6:317]4-[#6:401](-[#16:332]-[#6:331]-[#6:330]5-[#6:333](-[#7:335]-[#6:336](-[#6:343](-[#7:345]-[#6:346](-[#6:349](-[#7:351]-[#6:352](-[#6:355](-[#7:357]-[#6:358](-[#6:394](-[#6:396]-[#6:397])-[#6:395])-[#6:359](-[#7:361]-[#6:362](-[#6:369](-[#7:371]-[#6:372](-[#6:391](-[#6:393])-[#6:392])-[#6:373](-[#7:375]-[#6:376](-[#6:379](-[#7:381]-[#6:382](-[#6:388](-[#8:390])=[#8:389])-[#6:383]-[#6:384]-[#6:385]-[#6:386]-[#7:387])=[#8:380])=[#6:377])=[#8:374])=[#8:370])-[#6:363]-[#6:364]6:[#7:368]:[#6:367]:[#7:366]:[#6:365]:6)=[#8:360])=[#8:356])-[#6:353]-[#8:354])=[#8:350])-[#6:347]-[#16:348]-[#6:398](-[#6:399])-[#6:326](-[#6:327](-[#7:329]-5)=[#8:328])-[#7:325]-[#6:323](=[#8:324])-[#6:321](-[#6:322])-[#7:320]-[#6:318]-4=[#8:319])=[#8:344])-[#6:337]-[#6:338]4:[#7:342]:[#6:341]:[#7:340]:[#6:339]:4)=[#8:334])-[#6:402])=[#8:315])-[#6:309]-[#6:310]-[#6:311]-[#6:312]-[#7:313])=[#8:306])-[#6:301]-[#6:302]-[#16:303]-[#6:304])=[#8:298])-[#6:293]-[#6:294](=[#8:296])-[#7:295])=[#8:290])-[#7:285]-[#6:283](=[#8:284])-[#6:282]-[#7:281]-[#6:279](=[#8:280])-[#6:274](-[#6:275]-[#6:276]-[#16:277]-[#6:278])-[#7:273]-[#6:271](=[#8:272])-[#6:266](-[#6:267]-[#6:268](-[#6:269])-[#6:270])-[#7:265]-[#6:263](=[#8:264])-[#6:261](-[#6:262])-[#7:260]-[#6:258](=[#8:259])-[#6:257]-[#7:256]-[#6:254]-3=[#8:255])-[#6:405])=[#8:251])-[#6:245]-[#6:246]-[#6:247]-[#6:248]-[#7:249])=[#8:242])-[#7:237]-[#6:235](=[#8:236])-[#6:234]-[#7:233]-[#6:231](=[#8:232])-[#6:230]3-[#7:226](-[#6:227]-[#6:228]-[#6:229]-3)-[#6:224]-2=[#8:225])-[#6:408])=[#8:221])-[#6:218]-[#16:219]-[#6:10]-[#6:9](-[#7:12]-[#6:13](-[#6:15](=[#6:197]-[#6:198])-[#7:16]-[#6:17](-[#6:19](-[#6:193](-[#6:195]-[#6:196])-[#6:194])-[#7:20])=[#8:18])=[#8:14])-[#6:7](=[#8:8])-[#7:6]-1)=[#8:215])-[#6:210]-[#6:211](-[#6:213])-[#6:212])=[#8:207])=[#6:204])=[#8:201])-[#6:4]
  evidence: Heterologous expression, In vitro assay, Site-directed mutagenesis; doi:10.1021/acs.biochem.7b00524

References: doi:10.1021/acs.biochem.7b00524, doi:10.1126/science.1121422, doi:10.1007/s00018-007-7171-2